JAKSTATwithSOCSfeedback (Virtual Cell model, repository virtualcell/vcdb)

A model of cytokine induced JAK-STAT pathway with induced negative feedback regulation by SOCS. STAT module is a replica of the 'dimeric model'. Receptor and JAK activation and inactivation schemes very closely resemble the published model on the JAK-STAT pathway (FEBS letters 2003). SOCS induced, proteasome mediated degradation of JAK is also included to give near-perfect adaptation. Receptor recruitment of STAT is also included.

Compartments: nuc; extraCellular; cytosol; pm; nm

Species
- stat3 [cytosol]: symbol stat_cytosol; initial 0.999481
- tyrosine phosphorylated stat3 [cytosol]: symbol Pstat_cytosol; initial 0
- tyrosine phosphorylated stat3 [nuc]: symbol Pstat_nuc; initial 0
- stat3 [nuc]: symbol stat_nuc; initial 0.00759194
- stat3 phosphatase [nuc]: symbol statPhosphatase_nuc; initial 0.05
- RJ_pm [pm]: initial 30
- RJctk_pm [pm]: initial 0
- RJa_pm [pm]: initial 0
- RJa_SOCS_pm [pm]: initial 0
- ctk_extraCellular [extraCellular]: initial 0.1
- SOCS_cytosol [cytosol]: initial 0
- SHP_cytosol [cytosol]: initial 0.01
- RJa_SHP_pm [pm]: initial 0
- SOCS_mRNA_nuc [nuc]: initial 0
- SOCS_mRNA_cytosol [cytosol]: initial 0
- RJctk2_pm [pm]: initial 0
- tyrPstat3 dimer [nuc]: symbol PstatDimer_nuc; initial 0
- tyrPstat3 dimer [cytosol]: symbol PstatDimer_cytosol; initial 0
- RJa_stat_pm [pm]: initial 0

Reactions
1. RJdimerisation: 2 RJctk_pm [pm] <=> RJctk2_pm [pm]
   rate = ((Kf * pow(RJctk_pm,2.0)) - (Kr * RJctk2_pm))
   with Kf = 20 um2.s-1.molecules-1, Kr = 0.1 s-1
   in pm
2. SOCSmRNAdegradation: SOCS_mRNA_cytosol [cytosol] => (nothing)
   rate = (SOCS_mRNA_cytosol * kRNAdegrad)
   with kRNAdegrad = 0.0005 s-1
   in cytosol
3. ctkBinding: ctk_extraCellular [extraCellular] + RJ_pm [pm] <=> RJctk_pm [pm]
   rate = (((Kf * ctk_extraCellular) * RJ_pm) - (Kr * RJctk_pm))
   with Kf = 0.6 s-1.uM-1, Kr = 0.002 s-1
   in pm
4. PstatDimerisationSol: 2 tyrosine phosphorylated stat3 [cytosol] <=> tyrPstat3 dimer [cytosol]
   rate = ((Kf_PstatDimerisation * pow(Pstat_cytosol,2.0)) - (Kr_Pstat_dimerisation * PstatDimer_cytosol))
   with Kf_PstatDimerisation = 0.6 s-1.uM-1, Kr_Pstat_dimerisation = 0.03 s-1
   in cytosol
5. RjakDephosphorylation: RJa_SHP_pm [pm] <=> SHP_cytosol [cytosol] + RJctk2_pm [pm]
   rate = (kcatSHP * RJa_SHP_pm)
   with kcatSHP = 0.001 s-1
   in pm
6. RjakActivation: RJctk2_pm [pm] <=> RJa_pm [pm]
   rate = (kRJact * RJctk2_pm)
   with kRJact = 0.004 s-1
   in pm
7. statDephosphorylation: tyrosine phosphorylated stat3 [nuc] <=> stat3 [nuc]
   modifier: stat3 phosphatase [nuc] (raises the rate)
   rate = (Kcat_dephos * statPhosphatase_nuc * Pstat_nuc / (Km_dephos + Pstat_nuc))
   with Kcat_dephos = 1 s-1, Km_dephos = 2 uM
   in nuc
8. SOCSbinding: RJa_pm [pm] + SOCS_cytosol [cytosol] <=> RJa_SOCS_pm [pm]
   rate = (((Kf * RJa_pm) * SOCS_cytosol) - (Kr * RJa_SOCS_pm))
   with Kf = 0.6 s-1.uM-1, Kr = 0.002 s-1
   in pm
9. RJa_SOCSdegradation: RJa_SOCS_pm [pm] => (nothing)
   rate = (kRJSOCSdegrad * RJa_SOCS_pm)
   with kRJSOCSdegrad = 0.0003 s-1
   in pm
10. STATphosphorylation: RJa_stat_pm [pm] <=> tyrosine phosphorylated stat3 [cytosol] + RJa_pm [pm]
   rate = (kcat * RJa_stat_pm)
   with kcat = 1 s-1
   in pm
11. SOCStranslation: (nothing) => SOCS_cytosol [cytosol]
   modifier: SOCS_mRNA_cytosol [cytosol] (raises the rate)
   rate = (kTranslation * SOCS_mRNA_cytosol)
   with kTranslation = 0.0005 s-1
   in cytosol
12. SOCSdegradation: SOCS_cytosol [cytosol] => (nothing)
   rate = (SOCS_cytosol * kSOCSdegrad)
   with kSOCSdegrad = 0.0002 s-1
   in cytosol
13. SHPbinding: SHP_cytosol [cytosol] + RJa_pm [pm] <=> RJa_SHP_pm [pm]
   rate = (((Kf * SHP_cytosol) * RJa_pm) - (Kr * RJa_SHP_pm))
   with Kf = 0.6 s-1.uM-1, Kr = 0.01 s-1
   in pm
14. PstatDimerisationNuc: 2 tyrosine phosphorylated stat3 [nuc] <=> tyrPstat3 dimer [nuc]
   rate = ((Kf_PstatDimerisation * pow(Pstat_nuc,2.0)) - (Kr_Pstat_dimerisation * PstatDimer_nuc))
   with Kf_PstatDimerisation = 0.6 s-1.uM-1, Kr_Pstat_dimerisation = 0.03 s-1
   in nuc
15. statBinding: stat3 [cytosol] + RJa_pm [pm] <=> RJa_stat_pm [pm]
   rate = (((Kf * stat_cytosol) * RJa_pm) - (Kr * RJa_stat_pm))
   with Kf = 0.6 s-1.uM-1, Kr = 0.008 s-1
   in pm
16. SOCStranscription: (nothing) => SOCS_mRNA_nuc [nuc]
   modifier: tyrPstat3 dimer [nuc] (raises the rate)
   rate = (vTranscription * (PstatDimer_nuc ^ 2.0) / ((Ktf ^ 2.0) + (PstatDimer_nuc ^ 2.0)))
   with Ktf = 2 uM, vTranscription = 0.0002 uM.s-1
   in nuc
17. PstatDimer_ import: tyrPstat3 dimer [cytosol] <=> tyrPstat3 dimer [nuc]
   rate = (PstatDimer_impMax * PstatDimer_cytosol / (Kpsd_imp + PstatDimer_cytosol))
   with Kpsd_imp = 0.3 uM, PstatDimer_impMax = 0.045 uM.um.s-1
   in nm
18. stat_import: stat3 [cytosol] <=> stat3 [nuc]
   rate = (stat_impMax * stat_cytosol / (Ks_imp + stat_cytosol))
   with stat_impMax = 0.003 uM.um.s-1, Ks_imp = 3 uM
   in nm
19. mRNAexport: SOCS_mRNA_cytosol [cytosol] <=> SOCS_mRNA_nuc [nuc]
   rate = - (SOCS_mRNA_nuc * kRNAexp)
   with kRNAexp = 0.01 um.s-1
   in nm
20. stat_export: stat3 [cytosol] <=> stat3 [nuc]
   rate = (stat_expMax * stat_nuc / (Ks_exp + stat_nuc))
   with stat_expMax = -0.06 uM.um.s-1, Ks_exp = 0.6 uM
   in nm